Organism: Escherichia coli K-12 MG1655
Location: Cell inner membrane; Peripheral membrane protein.
General function: Involved in iron-sulfur cluster binding
Specific function: Electron transfer protein; may also function as the membrane anchor for the glpAB dimer

## Pathways
glycerol metabolism (PW000914); glycerol metabolism II (PW000915); glycerol metabolism III (sn-glycero-3-phosphoethanolamine) (PW000916); glycerol metabolism IV (glycerophosphoglycerol) (PW000917); glycerol metabolism V (glycerophosphoserine) (PW000918)

## Metabolites
2-Demethylmenaquinol 8; 2-Demethylmenaquinone 8; Dihydroxyacetone phosphate; FAD; FADH2; Glycerol 3-phosphate; Menaquinol 8; Ubiquinol-8; Ubiquinone-8

## Gene Ontology
Component: cell part; membrane
Function: binding; catalytic activity; electron carrier activity; iron-sulfur cluster binding; metal cluster binding; oxidoreductase activity
Process: establishment of localization; metabolic process; oxidation reduction; transport

## References
PMID 9278503, PMID 3286606, PMID 16738553, PMID 9205837

Protein: Anaerobic glycerol-3-phosphate dehydrogenase subunit C (glpC, b2243, UniProt P0A996); also called G-3-P dehydrogenase